NAD+ synthesis and mitochondrial fitness
Kynurenine pathway, NAD+ synthesis, and mitochondrial function: targeting tryptophan metabolism to promote longevity and healthspan. Raul Castro-Portuguez, et al. Exp Gerontol. ;132:110841-110841. PMC7053056, Figure 2

NAD+ is synthesized in the cell through the kynurenine/de novo biosynthetic pathway using quinolinic acid as a primary precursor. Cells also possess additional systems for producing NAD+ from alternative precursors. The Priess-Handler pathway generates NAD+ from nicotinic acid (NA) while the salvage pathway generates NAD+ from nicotinamide riboside (NR). Invertebrates recycle NAM generated from consuming NAD+ through the Priess-Handler pathway, while mammals recycle NAM through the salvage pathway. NAD+ regulates a variety of cellular process that modulates mitochondrial morphology, fitness, and function, which in turn impacts downstream processes including as cell death, proteostasis and DNA repair.
